# Molybdenum transport system permease protein modB (modB, PA1862)

Organism: Pseudomonas aeruginosa PAO1
Location: Cell inner membrane; Multi-pass membrane protein
General function: Involved in transporter activity
Specific function: Part of the binding-protein-dependent transport system for molybdenum; probably responsible for the translocation of the substrate across the membrane

## Metabolites
Adenosine triphosphate; ADP; Hydrogen ion; Molybdate; Molybdenum; Phosphate; Sulfate; Water

## Gene Ontology
Component: cell part; integral to membrane; intrinsic to membrane; membrane; membrane part
Function: anion transmembrane transporter activity; inorganic anion transmembrane transporter activity; ion transmembrane transporter activity; molybdate ion transmembrane transporter activity; substrate-specific transmembrane transporter activity; transmembrane transporter activity; transporter activity
Process: anion transport; establishment of localization; inorganic anion transport; ion transport; molybdate ion transport; transport